bis(tri-n-butyltin)oxide
Mus musculus, Comparative Toxicogenomics Database, MeSH C005961

Bis(tri-n-butyltin)oxide results in increased expression of mRNA:
- Aadat, Adam19, Adamdec1, Aldh1a7, Apcs, Axl, Bcl11a, Bgn, C2, Casp1, Ccl21b, Cd86, Cdh15, Cdh16, Cdkn1a, Cebpb, Cidea, Clec7a, Coch, Col18a1, Col6a1, Col6a3, Col9a3, Coq8a, Cox5a, Cox6a1, Cox7a1, Cox8b, Cycs, Defa5, Ear1, Efemp2, Emcn, Ephb3, F12, Fabp3, Fbn1, Fcgr3, Fkbp7, Gfra3, Gpd2, H2-Aa, H2-M3, Hk2, Hpx, Ibsp, Icam4, Ifitm3, Igfbp7, Il11ra1, Il13ra2, Il18r1, Il24, Itih2, Klkb1, Lama4, Lamb1, Mest, Mgat1, Mgp, Mgst1, Mrps12, Myb, Ndufa1, Ndufs7, Nipsnap2, Npdc1, Npy, Nr1d1, Nr1h3, Osmr, Pck1, Pgam2, Phb1, Plagl1, Plpp1, Pparg, Pros1, Psme1, Resp18, Rpe65, Saa3, Scrg1, Sgcg, Smpdl3a, Sucla2, Taldo1, Tap1, Tnfrsf1a, Tnfsf13, Trmt1, Ugt8a (PMID 18958704)
- Abca1, Abcg1, Asns, B4galt4, Bcat1, Camk2n1, Casp8, Ckap5, Cryzl1, Cyp2b13, Elovl6, Fam171b, Fbxl2, Gabrg3, Gad1os, Hmox1, Il36a, Nars1, Nme8, Oga, Pck2, Plin2, Porcn, Prtg, Psat1, Psma8, Psph, Rab40b, Scd1, Scd2, Selenot, Serpinh1, Shmt2, Skil, Slc29a1, Slc2a1, Slc30a6, Srebf1, Vldlr (PMID 25270620)
- Apaf1, Atf6, Bax, Bcl10, Bcl2l11, Bid, Casp7, Ccl4, Cxcl10, Edem1, Eif2a, Gadd45b, Gch1, Herpud1, Hspa1a, Hspa5, Jun, Junb, Nfkb1, Rela, Tnfrsf9, Xbp1 (PMID 22434021)
- Atf3, Atf4, Atf5, Ddit3, Gclm, Gpx2, Gpx6, Gpx7, Gpx8, Gstt2, Txnrd1 (PMID 21601586)
- Chac1, Nfkbia, Trib3 (PMID 23253260)

Bis(tri-n-butyltin)oxide results in decreased expression of mRNA:
- Apol7a, B4galt1, Birc5, Blm, Brca1, Btnl10, Bub1, Ccna2, Ccnb1, Ccnb2, Ccne2, Cdca3, Cdr2, Cenpk, Cldn13, Cmpk2, Ctse, Cyth4, Dut, Epor, Ezh2, Gfi1b, Gmnn, Gypa, Hmgb2, Icam4, Incenp, Insm1, Isg20, Kif20a, Klf1, Lig1, Lyz2, Metap2, Mki67, Mybl2, Myh10, Ncapg, Nek2, Nudt4, Orc6, Pbk, Pola1, Pole2, Prim2, Rrm1, Rrm2, Septin8, Sh3yl1, Slbp, Snca, Tacc3, Trim10, Usp15 (PMID 17942131)
- Bub1b, Calm2, Ccl5, Ccnd2, Ccnd3, Ccng2, Cd27, Cdk2ap1, Cdkn2c, Cks1b, Cyp7a1, Fas, Gbp8, H2-Ab1, Ighm, Ing1, Lat, Lcp2, Mcm2, Mcm3, Mcm5, Prkcq, Ptger3, Ptn, Rad21, Rgs14, Rpl19, Rpl7, Rpl8, Rps11, Rps16, Sh2d1a, Sipa1, Skp2, Spo11, Stag2, Tubb5, Vav1 (PMID 18958704)
- Abtb3, Ankrd10, Ccdc87, Cdca7l, Cep43, Cirbp, Fam133b, Hnrnpdl, Id4, Lrrc34, Mycn, Nefh, Nefl, Nkx6-3, Nod1, Pdgfc, Pitpna, Polr1b, Ppih, Prg2, Prmt3, Rad23b, Rbm14, Sipa1l1, Smco4, Srsf6, Tmem254, Tnfsf11, Trub2, Zfp207 (PMID 25270620)
- Atox1, Bcl2l1, Park7 (PMID 22434021)
- Mir17hg, Txndc11 (PMID 23253260)

Bis(tri-n-butyltin)oxide results in decreased phosphorylation of protein:
- Aak1, Acly, Alkbh5, Chd4, Cyp4x1, Dcaf8, Ddx21, Eif2s2, Eif4g1, Evl, Gapvd1, Gbf1, Gpr45, Grap2, H1f2, H2bc22, Hmgb2, Hnf4a, Hnrnpu, Hsp90ab1, Igf2r, Irf2bp2, Irf2bpl, Krt10, Larp1, Mapk1, Matr3, Mcm3, Msn, Mtdh, Muc13, Ncbp1, Ndufv2, Pi4kb, Prdx1, Psip1, Ptprc, Rbm39, Rbmx, Rcc2, Rfc1, Rps6kb1, Rrm2, Septin9, Slk, Snx1, Sptan1, Sptbn1, Srsf5, Stk4, Tcea1, Tmpo, Top2b, Uba1 (PMID 22174045)
- Eif4b, Rps6 (PMID 24375594)

Bis(tri-n-butyltin)oxide results in increased phosphorylation of protein:
- Abca5, Acaca, Acta1, Astl, Bysl, Camsap2, Casp3, Cbx3, Cd5, Chm, D1Pas1, Des, Dkc1, Dnmt1, Dpysl2, Dync1li1, Ezr, Fbxw8, Fkbp4, Gfpt1, Gprc5a, Hnrnpa2b1, Hnrnpd, Kif20b, Mcm4, Nucleolin, Nelfa, Nherf1, Nop58, Nphp3, Npm1, Obox1, Pdcd5, Pdlim4, Prkaa1, Prkar1a, Prpf3, Psma3, Ptpn6, Raly, Sgta, Slc16a1, Smc1a, Sub1, Tpd52l2, Tubb5, Ubxn1, Zcrb1 (PMID 22174045)
- Eif4ebp1 (PMID 24375594)

Bis(tri-n-butyltin)oxide results in decreased expression of protein:
- Chd4, Ddx21, Eif4g1, Myh9, Ptma, Rab1a, Rps10, Sptbn1, Srsf2, Tcp1 (PMID 19552622)
- Matr3 (PMID 24375594)

Bis(tri-n-butyltin)oxide results in increased activity of protein:
- Nfe2l2, Nr1i3, Ppara (PMID 30203046)

Bis(tri-n-butyltin)oxide affects the localization of protein:
- Nfatc1 (PMID 22434021)

Bis(tri-n-butyltin)oxide results in increased expression of protein:
- Plec (PMID 19552622)

Interactions in context:
- [bis(tri-n-butyltin)oxide co-treated with Ionomycin co-treated with Tetradecanoylphorbol Acetate] results in decreased expression of IL2 protein (PMID 15588918)
- bis(tri-n-butyltin)oxide results in decreased expression of and results in decreased phosphorylation of RPS6KB1 protein (PMID 24375594)
